Organism: Caulobacter crescentus CB15
Source: RegPrecise 3
Regulator type: Transcription factor
Regulation mode: repressor
Size: 7 genes in 3 operons
Method: comparative genomics reconstruction; positions are relative to the first gene's start codon

Regulated operons:
- proA-nadD. Site: TAAGCCTCAACCTGAGCATAA at -73 (score 5). Genes: proA (CC3430): Gamma-glutamyl phosphate reductase (EC 1.2.1.41); nadD (CC3431): Nicotinate-nucleotide adenylyltransferase (EC 2.7.7.18) ## bacterial NadD family.
- nadA-nadB-CC2914-nadC. Sites: TTATGCTCACTTTCAGCATAA at -85 (score 6.3); AAATGCTCACTTTGAGCATAA at -2 (score 6.1). Genes: nadA (CC2912): Quinolinate synthetase (EC 4.1.99.-); nadB (CC2913): L-aspartate oxidase; CC2914: hypothetical protein; nadC (CC2915): Quinolinate phosphoribosyltransferase [decarboxylating] (EC 2.4.2.19).
- nadE. Site: TTATGCTCAGTTTCAGCATAA at -39 (score 6.3). Genes: nadE (CC3619): NAD synthetase (EC 6.3.1.5) / Glutamine amidotransferase chain of NAD synthetase.

Regulon: NadQ regulon
Biological process: NAD biosynthesis
Regulator family: NadQ
Regulator locus tag: CC1450
Regulog: NadQ - Caulobacterales
